carboxynorspermidine synthase
Rhea reaction RHEA:34115

Enzyme classification: EC 1.5.1.43, carboxynorspermidine synthase
Equation: carboxynorspermidine + NADP(+) + H2O = L-aspartate 4-semialdehyde + propane-1,3-diamine + NADPH + H(+)
Left side:
- carboxynorspermidine [carboxynorspermidine(2+)]: CHEBI:65070; formula C7H19N3O2, charge 2; SMILES [NH3+]CCC[NH2+]CC[C@H]([NH3+])C(=O)[O-]
- NADP(+) [NADP(3−)]: CHEBI:58349; formula C21H25N7O17P3, charge -3; SMILES NC(=O)c1ccc[n+]([C@@H]2O[C@H](COP(=O)([O-])OP(=O)([O-])OC[C@H]3O[C@@H](n4cnc5c(N)ncnc54)[C@H](OP(=O)([O-])[O-])[C@@H]3O)[C@@H](O)[C@H]2O)c1
- H2O [water]: CHEBI:15377; formula H2O, charge 0; SMILES O
Right side:
- L-aspartate 4-semialdehyde [L-aspartic acid 4-semialdehyde zwitterion]: CHEBI:537519; formula C4H7NO3, charge 0; SMILES [NH3+][C@@H](CC=O)C(=O)[O-]
- propane-1,3-diamine [trimethylenediaminium]: CHEBI:57484; formula C3H12N2, charge 2; SMILES [NH3+]CCC[NH3+]
- NADPH [NADPH(4−)]: CHEBI:57783; formula C21H26N7O17P3, charge -4; SMILES NC(=O)C1=CN([C@@H]2O[C@H](COP(=O)([O-])OP(=O)([O-])OC[C@H]3O[C@@H](n4cnc5c(N)ncnc54)[C@H](OP(=O)([O-])[O-])[C@@H]3O)[C@@H](O)[C@H]2O)C=CC1
- H(+) [hydron]: CHEBI:15378; formula H, charge 1; SMILES [H+]
Reaction SMILES (left to right): [NH3+]CCC[NH2+]CC[C@H]([NH3+])C(=O)[O-].NC(=O)C1=CC=C[N+]([C@@H]2O[C@H](COP(=O)([O-])OP(=O)([O-])OC[C@H]3O[C@@H](N4C=NC5=C4N=CN=C5N)[C@H](OP(=O)([O-])[O-])[C@@H]3O)[C@@H](O)[C@H]2O)=C1.[H]O[H]>>[H]C(=O)C[C@H]([NH3+])C(=O)[O-].[NH3+]CCC[NH3+].NC(=O)C1=CN([C@@H]2O[C@H](COP(=O)([O-])OP(=O)([O-])OC[C@H]3O[C@@H](N4C=NC5=C4N=CN=C5N)[C@H](OP(=O)([O-])[O-])[C@@H]3O)[C@@H](O)[C@H]2O)C=CC1.[H+]
Status: approved, chemically balanced.
Gene Ontology function: GO:0102143 carboxynorspermidine dehydrogenase activity
Cross-references: MetaCyc RXN-11565; KEGG R09080

Enzymes curated in Swiss-Prot (2 proteins, 2 organisms):
- Vibrio alginolyticus (strain ATCC 17749 / DSM 2171 / NBRC 15630 / NCIMB 1903 / NCTC 12160 / XII-53): N646_1023, Carboxynorspermidine synthase (P0DPE4; experimental; PMID:1955861)
- Vibrio cholerae serotype O1 (strain ATCC 39315 / El Tor Inaba N16961): VC_1624, Carboxynorspermidine synthase (Q9KRL3; curator inference; PMID:19196710)

Literature: PMID:1955861, PMID:19196710
